Reaction: ATP + Valine <-> Diphosphate + Valyl-AMP (SABIO-RK)

Bacillus subtilis:
  ATP + Valine => Valyl-AMP + Diphosphate; rate law Michaelis-Menten; pH 7.8, 37 °C; Km(Valine) 0.00189 M, concentration(Diphosphate) 0.0005 M, concentration(ATP) 0.002 M
Escherichia coli: valine---tRNA ligase (EC 6.1.1.9), valS (P07118). Source: Crucial role of conserved lysine 277 in the fidelity of tRNA aminoacylation by Escherichia coli valyl-tRNA synthetase (PMID 12475234).
  ATP + Valine => Valyl-AMP + Diphosphate; cofactor Mg2+; recombinant; pH 7.5, 25 °C; concentration(Diphosphate) 0.002 M, concentration(ATP) 0.002 M, kcat 51 s^-1, concentration(Mg2+) 0.007 M, concentration(Valine) 0.002 M
  Valine + ATP => Valyl-AMP + Diphosphate; cofactor Mg2+; recombinant; pH 7.5, 25 °C; concentration(Valine) 0.002 M, kcat 50 s^-1, concentration(Mg2+) 0.007 M, Km(ATP) 0.00011 M, concentration(Diphosphate) 0.002 M, Km(Valine) 7e-05 M, concentration(ATP) 0.002 M
  Valine + ATP => Diphosphate + Valyl-AMP; cofactor Mg2+; kcat 57 s^-1, concentration(Mg2+) 0.007 M, concentration(Diphosphate) 0.002 M, Km(ATP) 0.00011 M, concentration(Valine) 0.002 M, Km(Valine) 7.2e-05 M, concentration(ATP) 0.002 M
Geobacillus stearothermophilus: valine---tRNA ligase (EC 6.1.1.9), valS (P11931). Source: Mutational analysis suggests the same design for editing activities of two tRNA synthetases (PMID 8611551).
  Valine + ATP => Diphosphate + Valyl-AMP; recombinant; pH 7.5, 37 °C; Km(Valine) 5.9e-05 M, concentration(ATP) 0.002 M, kcat/Km(Valine) 3.1e+05 M^-1 s^-1, concentration(Diphosphate) 0.002 M, kcat 18.1 s^-1
  ATP + Valine => Diphosphate + Valyl-AMP; kcat/Km(Valine) 1.4e+05 M^-1 s^-1, concentration(ATP) 0.002 M, kcat 26.7 s^-1, Km(Valine) 0.000189 M, concentration(Diphosphate) 0.002 M
  Valine + ATP => Diphosphate + Valyl-AMP; concentration(Diphosphate) 0.002 M, kcat/Km(Valine) 4.6e+04 M^-1 s^-1, kcat 6.45 s^-1, Km(Valine) 0.00014 M, concentration(ATP) 0.002 M
  ATP + Valine => Diphosphate + Valyl-AMP; concentration(ATP) 0.002 M, kcat/Km(Valine) 4900 M^-1 s^-1, kcat 0.92 s^-1, Km(Valine) 0.000186 M, concentration(Diphosphate) 0.002 M
  ATP + Valine => Diphosphate + Valyl-AMP; kcat 0.024 s^-1, Km(Valine) 0.11 M, concentration(ATP) 0.002 M, concentration(Diphosphate) 0.002 M
  Valine + ATP => Valyl-AMP + Diphosphate; concentration(Diphosphate) 0.002 M, kcat/Km(Valine) 11 M^-1 s^-1, Km(Valine) 0.0064 M, concentration(ATP) 0.002 M, kcat 0.067 s^-1